OptFlux repository model iJK849: Glycolysis
Organism: an organism that the file does not name
19 reactions.

- ATP C10H12N5O13P3 + f6p → ADP C10H12N5O10P2 + f16p + H+ in the compartment p. Phosphofructinase 1, no gene assigned.
- r1p ⇌ r5p in the cytosol. phosphoglucomutase (EC 5.4.2.1, 5.4.2.11, 5.4.2.12), no gene assigned.
- g1p ⇌ g6p in the cytosol. phosphoglucomutase, no gene assigned.
- ATP C10H12N5O13P3 + f6p → ADP C10H12N5O10P2 + f16p + H+ in the cytosol. Phosphofructinase 1 (EC 2.7.1.11), no gene assigned.
- g3p + Phosphate + NAD+ ⇌ 3pgPi + NADH + H+ in the mitochondrion. glyceraldehyde-3-phosphate dehydrogenase, no gene assigned.
- gly3p ⇌ gly2p in the mitochondrion. phosphoglycerate mutase, no gene assigned.
- ADP C10H12N5O10P2 + pep → ATP C10H12N5O13P3 + pyr in the mitochondrion. pyruvate kinase, no gene assigned.
- g3p + Phosphate + NAD+ ⇌ 3pgPi + NADH + H+ in the cytosol. glyceraldehyde-3-phosphate dehydrogenase, no gene assigned.
- ADP C10H12N5O10P2 + 3pgPi ⇌ ATP C10H12N5O13P3 + gly3p in the cytosol. phosphoglycerate kinase (EC 2.7.2.3), no gene assigned.
- gly3p ⇌ gly2p in the cytosol. phosphoglycerate mutase, no gene assigned.
- gly2p ⇌ pep + H2O in the cytosol. phosphopyruvate hydratase (enolase), no gene assigned.
- 2 H+ + UDP C9H11N2O12P2 + pep → UTP C9H11N2O15P3 + pyr in the cytosol. pyruvate kinase, cytosolic, no gene assigned.
- 2 H+ + CDP C9H12N3O11P2 + pep → CTP C9H12N3O14P3 + pyr in the cytosol. pyruvate kinase, cytosolic, no gene assigned.
- 2 H+ + ADP C10H12N5O10P2 + pep → ATP C10H12N5O13P3 + pyr in the cytosol. pyruvate kinase, cytosolic, no gene assigned.
- 2 H+ + DADP C10H12N5O9P2 + pep → DATP C10H12N5O12P3 + pyr in the cytosol. pyruvate kinase, cytosolic, no gene assigned.
- 2 H+ + DGDP C10H12N5O10P2 + pep → DGTP C10H12N5O13P3 + pyr in the cytosol. pyruvate kinase, cytosolic, no gene assigned.
- 2 H+ + IDP C10H11N4O11P2 + pep → ITP C10H11N4O14P3 + pyr in the cytosol. pyruvate kinase, cytosolic, no gene assigned.
- 3pgPi + NADPH + H+ → g3p + Phosphate + NADP+ in the cytosol. glyceraldehyde-3-phosphate dehydrogenase, no gene assigned.
- g3p + NADP+ + H2O → NADPH + gly3p + 2 H+ in the cytosol. glyceraldehyde 3 phosphate NADP oxidoreductase, no gene assigned.